MNXR192707: reaction in the MetaNetX namespace

Reaction: CTP (MNXM1103718) + 5,7-Diacetamido-3,5,7,9-tetradeoxy-L-glycero-D-galacto-non-2-ulosonic acid (MNXM1130088) + H(+) (MNXM1) = CMP-5,7-diacetamido-3,5,7,9-tetradeoxy-L-glycero-D-galacto-non-2-ulosonic acid (MNXM1130089) + diphosphate (MNXM11)
Mass and charge balanced.
Compounds:
- CTP (MNXM1103718; chebi:37563), C9H12N3O14P3, charge -4, SMILES NC1=NC(=O)N([C@@H]2O[C@H](COP(=O)([O-])OP(=O)([O-])OP(=O)([O-])[O-])[C@@H](O)[C@H]2O)C=C1
- 5,7-Diacetamido-3,5,7,9-tetradeoxy-L-glycero-D-galacto-non-2-ulosonic acid (MNXM1130088; keggC:C22255), C13H22N2O8, charge 0, SMILES CC(=O)N[C@@H]([C@@H]1O[C@](O)(C(=O)O)C[C@H](O)[C@H]1NC(C)=O)[C@H](C)O
- H(+) (MNXM1; mnx:PROTON), H, charge 1, SMILES [H+]
- CMP-5,7-diacetamido-3,5,7,9-tetradeoxy-L-glycero-D-galacto-non-2-ulosonic acid (MNXM1130089; keggC:C22256), C22H34N5O15P, charge 0, SMILES CC(=O)N[C@@H]([C@@H]1O[C@](OP(=O)(O)OC[C@H]2O[C@@H](N3C=CC(N)=NC3=O)[C@H](O)[C@@H]2O)(C(=O)O)C[C@H](O)[C@H]1NC(C)=O)[C@H](C)O
- diphosphate (MNXM11; chebi:33019), HO7P2, charge -3, SMILES [H]OP(=O)([O-])OP(=O)([O-])[O-]
EC numbers: 2.7.7.-

The same reaction in each source database:
- KEGG R12568: CTP + 5,7-Diacetamido-3,5,7,9-tetradeoxy-L-glycero-D-galacto-non-2-ulosonic acid <=> CMP-5,7-diacetamido-3,5,7,9-tetradeoxy-L-glycero-D-galacto-non-2-ulosonic acid + Diphosphate
